MNXR134024: D-2-hydroxyacid dehydrogenase (NADP(+))

Reaction: NADH + 1-Oxo-1,3,4,6-hexanetetracarboxylic acid = 1-Hydroxy-1,3,4,6-hexanetetracarboxylic acid + NAD(+)
Not balanced or not checked.
EC numbers: 1.1.1.272 (D-2-hydroxyacid dehydrogenase (NADP(+)))

The same reaction in each source database:
- SABIO-RK 9814: NADH + H+ + 1-Oxo-1,3,4,6-hexanetetracarboxylic acid = NAD+ + 1-Hydroxy-1,3,4,6-hexanetetracarboxylic acid
